Curated chemical-gene interactions, Comparative Toxicogenomics Database
Organism: Mus musculus

The compound results in increased expression of mRNA:
- Abcb1a, Abcc2, Abcc3, Abcg5, Abcg8, Ces2a, Ces2c, Cyp2b10, Cyp2c29, Cyp3a11, Gsta2, Slco1a1, Slco1a4, Sult1b1, Sult1c2, Ugt1a1, Ugt1a6a, Ugt1a9, Ugt2b1, Ugt2b5 (PMID 23962444)
- Acaca, Cebpa, Fabp4, Fasn, Pparg, Slc2a4 (PMID 27103584)

The compound results in decreased activity of protein:
- Map2k1, Map2k2, Mapk1, Mapk3 (PMID 21167920)
- Cat (PMID 25721553)

The compound results in increased expression of protein:
- Cebpa, Fasn, Pparg (PMID 27103584)
- Gpt (PMID 25721553)
- Sqstm1 (PMID 38040083)

The compound results in decreased expression of mRNA:
- Cat, Sod1 (PMID 25721553)

The compound results in decreased phosphorylation of protein:
- Gabrb3 (PMID 32294523)

Interactions in context:
- NR1I2 gene mutant form inhibits the reaction [the compound results in increased expression of ABCC3 mRNA] (PMID 23962444)
- AICA ribonucleotide inhibits the reaction [the compound results in increased expression of and results in decreased phosphorylation of ACACA protein] (PMID 27103584)
- the compound results in increased expression of and results in decreased phosphorylation of ACACA protein (PMID 27103584)
- Ascorbic Acid inhibits the reaction [the compound results in decreased activity of CAT protein] (PMID 25721553)
- Vitamin E inhibits the reaction [the compound results in decreased activity of CAT protein] (PMID 25721553)
- AICA ribonucleotide inhibits the reaction [the compound results in increased expression of CEBPA protein] (PMID 27103584)
- NR1I2 gene mutant form inhibits the reaction [the compound results in increased expression of CES2A mRNA] (PMID 23962444)
- NR1I3 gene mutant form inhibits the reaction [the compound results in increased expression of CYP2B10 mRNA] (PMID 23962444)
- NR1I2 gene mutant form inhibits the reaction [the compound results in increased expression of CYP3A11 mRNA] (PMID 23962444)
- NR1I2 gene mutant form inhibits the reaction [the compound results in increased expression of GSTA2 mRNA] (PMID 23962444)
- NR1I3 gene mutant form inhibits the reaction [the compound results in increased expression of GSTA2 mRNA] (PMID 23962444)
- NR1I2 gene mutant form inhibits the reaction [the compound results in increased expression of SLCO1A4 mRNA] (PMID 23962444)

Effects on cell and tissue processes:
- the compound results in increased acrosome assembly, in Epididymis, Spermatozoa (PMID 32294523)
- the compound affects ATP biosynthetic process, in Epididymis, Spermatozoa, Intracellular Space (PMID 32294523)
- [the compound affects ATP biosynthetic process] which results in decreased abundance of Adenosine Triphosphate, in Epididymis, Spermatozoa, Intracellular Space (PMID 32294523)
- the compound results in increased cell death, in Embryo, Mammalian, Blastomeres (PMID 30130558)
- the compound results in increased cell death, in Embryo, Mammalian (PMID 30130558)
- the compound results in decreased cysteine-type endopeptidase activity, in Brain, Neural Stem Cells, Cell Line, Tumor (PMID 38040083)
- the compound results in decreased embryo development, in Embryo, Mammalian, Blastomeres (PMID 30130558)
- the compound results in decreased embryo development, in Epididymis, Spermatozoa (PMID 32294523)
- AICA ribonucleotide inhibits the reaction [the compound results in increased fat cell differentiation], in 3T3-L1 Cells (PMID 27103584)
- the compound results in increased fat cell differentiation, in 3T3-L1 Cells (PMID 27103584)
- the compound results in decreased fertilization, in Epididymis, Spermatozoa (PMID 32294523)
- the compound results in decreased glutathione transferase activity, in Liver (PMID 25721553)
- Ascorbic Acid inhibits the reaction [the compound results in increased lipid catabolic process], in Liver (PMID 25721553)
- the compound results in increased lipid catabolic process, in Liver (PMID 25721553)
- Vitamin E inhibits the reaction [the compound results in increased lipid catabolic process], in Liver (PMID 25721553)
- the compound results in increased negative regulation of mitochondrial membrane potential, in Brain, Neural Stem Cells, Cell Line, Tumor (PMID 38040083)
- the compound results in decreased peptidyl-tyrosine phosphorylation, in Epididymis, Spermatozoa (PMID 32294523)
- the compound results in decreased sperm capacitation, in Epididymis, Spermatozoa (PMID 32294523)
- Ascorbic Acid inhibits the reaction [the compound results in decreased superoxide dismutase activity], in Liver (PMID 25721553)
- the compound results in decreased superoxide dismutase activity, in Liver (PMID 25721553)
- Vitamin E inhibits the reaction [the compound results in decreased superoxide dismutase activity], in Liver (PMID 25721553)
- AICA ribonucleotide inhibits the reaction [the compound results in increased triglyceride biosynthetic process], in 3T3-L1 Cells (PMID 27103584)
- the compound affects the reaction [Ivermectin affects triglyceride biosynthetic process], in 3T3-L1 Cells (PMID 31199990)
- the compound affects triglyceride biosynthetic process, in 3T3-L1 Cells (PMID 31199990)
- the compound results in increased triglyceride biosynthetic process, in 3T3-L1 Cells (PMID 27103584)

Compound: fipronil (MeSH C082360)
